Complex: LPAR1-LPAR3 complex
Species: Homo sapiens
Database: CORUM
Description: G protein coupled receptors (GPCRs) form homo- and hetero-dimers or -oligomers, which are functionally important. Lysophosphatidic acid (LPA) and sphingosine-1-phosphate (S1P) are bioactive lysophopholipids involved in diverse biological processes. The study examined homo- and hetero-dimerization among three major LPA receptors (LPA(1-3)), three major S1P receptors (S1P(1-3)), as well as OGR1 and GPR4. LPA receptors form homo- and hetero-dimers within the LPA receptor subgroup and hetero-dimers with other receptors (S1P(1-3) and GPR4) (PMID: 17023202).
Functions: G protein-coupled receptor signaling pathway; lysophosphatidic acid receptor activity
Cell line: HEK293 cells
Purification: beta galactosidase complementation
Reference: PMID 17023202

Subunits (2):
- LPAR1 (lysophosphatidic acid receptor 1): Lysophosphatidic acid receptor 1
- LPAR3 (lysophosphatidic acid receptor 3): Lysophosphatidic acid receptor 3
